One subsystem of Bordbar2011_TissueSpecific-Hepatocyte_MetabolicNetwork (BioModels MODEL1111070001), a genome-scale metabolic model of Homo sapiens: 6 reactions and 9 genes.

1. aconitase, EC 4.2.1.3
   Citrate <=> Isocitrate  (cytoplasm)
   Genes: NM_002197.1

2. Citrate lyase (ATP-requiring)
   ATP + Citrate + Coenzyme A => Acetyl-CoA + ADP + Oxaloacetate + Phosphate  (cytoplasm)
   Genes: NM_001096.2 or NM_198830.1

3. Isocitrate dehydrogenase (NADP+), EC 1.1.1.42
   Isocitrate + Nicotinamide adenine dinucleotide phosphate => 2-Oxoglutarate + CO2 + Nicotinamide adenine dinucleotide phosphate - reduced  (mitochondrion)
   Genes: NM_002168.2

4. 2-oxoadipate transaminase, mitochondrial
   L-2-Aminoadipate + 2-Oxoglutarate <=> 2-Oxoadipate + L-Glutamate  (mitochondrion)
   Genes: NM_016228.3 or NM_182662.1

5. malate dehydrogenase, mitochondrial, EC 1.1.1.299, 1.1.1.37
   L-Malate + Nicotinamide adenine dinucleotide <=> H+ + Nicotinamide adenine dinucleotide - reduced + Oxaloacetate  (mitochondrion)
   Genes: NM_005918.2

6. citrate synthase, EC 2.3.3.1, 2.3.3.16, 2.3.3.3
   Acetyl-CoA + H2O + Oxaloacetate => Citrate + Coenzyme A + H+  (mitochondrion)
   Genes: NM_198324.1 or NM_004077.2

Genes: NM_002197.1, NM_001096.2, NM_198830.1, NM_198324.1, NM_004077.2, NM_002168.2, NM_005918.2, NM_016228.3, NM_182662.1

Subsystem: Citric Acid Cycle